ZNF302 (Homo sapiens): relations recorded in Comparative Toxicogenomics Database
This database curates links between chemicals and genes. Its gene-to-gene pairs are inferred by rule, often only because both genes are linked to the same chemical, so the cited papers may not show a direct effect.

ZNF302 is affected by (-)-epigallocatechin 3-gallate [PMID 22079256]; 2-methylcholine [PMID 21179406]; CGP 52608 [PMID 28238834]; aflatoxin M1 [PMID 30928695]; benzene [PMID 15929907]; benzo[a]pyrene [PMID 27901495]; benzo[a]pyrene diol epoxide I [PMID 20018196]; cobalt dichloride [PMID 19376846]; doxorubicin [PMID 29803840]; ethyl methanesulfonate [PMID 23649840]; formaldehyde [PMID 23649840]; iron dichloride [PMID 35984750]; methyl methanesulfonate [PMID 23649840]; motexafin gadolinium [PMID 16357179]; paracetamol [PMID 21420995]; perfluorooctane-1-sulfonic acid [PMID 27153767]; potassium chromate [PMID 22079256]; valproic acid [PMID 23179753, 24383497, 25192806, 28001369]; zinc acetate [PMID 16357179].
ZNF302 is in a complex with RORA.